Caption: Schematic representation of the VEGF signaling pathway. VEGF-A binds to the tyrosine kinase receptors, VEGFR-1 (Flt-1) and VEGFR-2 (KDR), which are present on the endothelial surface of blood vessels. This leads to the activation of several signaling pathways, including PL-Cγ, PI3K, Akt, Ras, Src, and MAPKs. The phosphorylation of PL-Cγ triggers the release of Ca2+ and PKC, which further activates the Raf/MEK/ERK pathway, promoting cell proliferation. Additionally, VEGF-A-induced signaling enhances cell proliferation and increases vascular permeability by activating eNOS. Src activation also stimulates p38 MAPK activity, which enhances the migration and motility of endothelial cells.
Paper: Progress in Regenerative Medicine: Exploring Autologous Platelet Concentrates and Their Clinical Applications. Laura Giannotti, et al. Genes (Basel). 2023 Sep;14(9):1669. PMC10530962, F4
Pathway figure: Progress in Regenerative Medicine: Exploring Autologous Platelet Concentrates and Their Clinical Applications
